Automatic matches of the figure's words to Homo sapiens gene names (unchecked): TLR3, TLR7, TLR9, MYD88, IRF3, IRF7

Caption: Adenovirus elicits IFN-αβ production by a novel viral induction pathway. Left: Type-I IFN induction pathways by viruses other than Ads. Recognition of viral RNAs or DNA in the cytoplasm leads to IFN-αβ production via the RNA helicases RIG-I/MDA-5 and the DNA sensor DAI requiring IRF3 in any infected cell type. Alternatively, in dendritic cells and macrophages, endosomal TLR3 or TLR7-9 activation leads to the induction of IFN-αβ by activating IRF3 or IRF7, respectively. Right: Adenoviruses are recognized in mononuclear phagocytes after endosomal escape in the cytoplasm by a so far unknown receptor requiring JNK MAP kinases and IRF7. This activates type-I IFN production independent of TLRs, RIG-I/MDA-5, DAI, and IRF3. Ad-induced IFN-αβ production is inhibited by viral early gene expression
Paper: Adenovirus-triggered innate signalling pathways. G. Fejer, et al. Eur J Microbiol Immunol (Bp). 2011 Dec;1(4):279-288. PMC3918130, F5
Pathway figure: Adenovirus elicits IFNAB production by a novel viral induction pathway
